Mir690 (MGI:MGI:3629929)
GO-CAM causal activity model. Organism: Mus musculus.

Annotated activities:
- Mir690 acts causally upstream of or within cellular response to tumor necrosis factor [PMID 24349514]